# Cystic kidney
Organism: Homo sapiens
Source: DisGeNet, disease

Members (6):
ANKS6, FAT4, IFT80, INS, SDCCAG8, TMEM67